Regulon: HutC regulon
Organism: Shewanella woodyi ATCC 51908
Source: RegPrecise 3
Regulator type: Transcription factor
Regulation mode: repressor
Size: 4 genes in 3 operons
Method: comparative genomics reconstruction; positions are relative to the first gene's start codon
Biological process: Histidine utilization
Effector: cis-Urocanic acid
Regulator family: GntR/Others
Regulator locus tag: Swoo_4839
Regulog: HutC - Shewanellaceae

Regulated operons:
- hutU-hutH. Site: AGTGTTGTATATACAAGTAG at -110 (score 5.4). Genes: hutU (Swoo_4838): Urocanate hydratase (EC 4.2.1.49); hutH (Swoo_4837): Histidine ammonia-lyase (EC 4.3.1.3).
- hutI. Sites: TAGCTTGTATATACAAGTAA at -95 (score 6.5); ATACAAGTAAATACAAGTTG at -85 (score 4.6). Genes: hutI (Swoo_4840): Imidazolonepropionase (EC 3.5.2.7).
- hutC. Sites: CAACTTGTATTTACTTGTAT at -191 (score 5.4); TTACTTGTATATACAAGCTA at -181 (score 6.1). Genes: hutC (Swoo_4839): Histidine utilization repressor, GntR family.
